Organism: Clostridium scindens ATCC 35704
Source: RegPrecise 3
Regulator type: Transcription factor
Size: 3 genes in 2 operons
Method: comparative genomics reconstruction; positions are relative to the first gene's start codon

Regulated operons:
- pdxK-pdxU. Site: AACTGGCCT-(15)-ATCTGGACT-(8)-CATCCACTT at -199 (score 10.1). Genes: pdxK (CLOSCI_00017): Pyridoxal kinase (EC 2.7.1.35); pdxU (CLOSCI_00016): Substrate-specific component PdxU of predicted pyridoxin-related ECF transporter.
- pdxU. Site: AACTGGACT-(15)-AACTGGACA-(8)-TGACCACTT at -95 (score 10.9). Genes: pdxU (CLOSCI_02639): Substrate-specific component PdxU of predicted pyridoxin-related ECF transporter.

Regulon: PdxR regulon
Biological process: Pyridoxine biosynthesis
Effector: Pyridoxal-5-phosphate
Regulator family: GntR/MocR
Regulator locus tag: CLOSCI_01235
Regulog: PdxR - Clostridia-3
